Bcep1808_4966 regulon
Burkholderia vietnamiensis G4, RegPrecise 3

Regulator family: GntR/MocR
Regulator locus tag: Bcep1808_4966
Regulog: Bcep1808_4966 - Burkholderia
Regulator type: Transcription factor
Size: 1 genes in 1 operons
Method: comparative genomics reconstruction; positions are relative to the first gene's start codon

Regulated operons:
Operon PF01810
  Site: AAGTGTTCGG-(8)-GCGAACACTT-(7)-GATTGTTCGG-(0)-TTGTGTTCAT at -490 (score 16.8)
  PF01810 (Bcep1808_4965): Lysine-type exporter protein (LYSE/YGGA)
